Expression of Tryptophan 2,3-Dioxygenase and Production of Kynurenine Pathway Metabolites in Triple Transgenic Mice and Human Alzheimer's Disease Brain
Expression of Tryptophan 2,3-Dioxygenase and Production of Kynurenine Pathway Metabolites in Triple Transgenic Mice and Human Alzheimer's Disease Brain. Wei Wu, et al. PLoS One. 2013;8(4):e59749. PMC3632609, Figure 1

IDO-1, indoleamine dioxygenase; TDO, tryptophan dioxygenase; AFMID, arylformamidase; KAT 1–3, kynurenine amino transferase 1, 2 and 3; KMO, kynurenine 3-hydroxylase; KYNU, kynureninase; 3HAAO, 3-hydroxyanthranilic acid oxidase; ACMSD, amino-carboxymuconate-semialdehyde decarboxylase; QPRT, quinolinate phosphoribosyltransferase.

Candidate Homo sapiens genes, from OCR of the figure and alias matching: IDO2, AFMID, KMO, KYNU, ACMSD, QPRT
